Tedizolid Phosphate Action Pathway (SMP0126767, PW128371)

Organism: Homo sapiens
Category: Metabolite Pathway / Drug Action

Compounds and other labels in the diagram:
Bacterial Ribosome; Phosphate

Description:
Tedizolid phosphate is an antibiotic, also known as Sivextro, used in the treatment of gram-positive bacterial infections. Tedizolid phosphate is a prodrug and is metabolized in the liver to its active form of Tedizolid. Tedizolid is part of the oxazolidinones class of antibacterials that are capable of inhibiting bacteria that are resistant to other antibiotics. The mechanism of action binds to the A site of the ribosome that interacts with the 23S rRNA subunit, which makes subsequent peptides nonfunctional protein.

References:
PMID 24875463, PMID 24989138, PMID 29063519